RRI2 (SGD:S000005477)
Organism: Saccharomyces cerevisiae S288C
Type: Gene Ontology causal activity model

Annotated activities:
- RRI2 has no recorded molecular function [GO_REF:0000015]
- RRI2 acts in cellular response to pheromone (part of conjugation with cellular fusion) [PMID 12446563]
- RRI2 acts in protein deneddylation [PMID 12186635]
Other statements:
- RRI2 (part of COP9 signalosome) [PMID 12446563]